MNXR173807: beta-D-glucopyranosyl abscisate glucohydrolase

Reaction: alpha-D-glucose (MNXM1105027) + H(+) (MNXM1) + 2-cis-(+)-abscisate (MNXM725931) = beta-D-glucopyranosyl cis-(+)-abscisate (MNXM2878) + H2O (WATER)
Mass and charge balanced.
EC numbers: 3.2.1.175 (beta-D-glucopyranosyl abscisate beta-glucosidase)

The same reaction in each source database:
- ModelSEED rxn16571 (beta-D-glucopyranosyl abscisate glucohydrolase; R09723): H2O + Abscisic acid glucose ester = H+ + (-)-ABA + alpha-D-Glucose
